MNXR206590: reaction in the MetaNetX namespace

Reaction: (7Z)-tetradecenoyl-CoA (MNXM1102104) + FAD (MNXM1364149) = FADH2 (MNXM1105762) + (2E,7Z)-tetradecadienoyl-CoA (MNXM163954) + 2 H(+) (MNXM1)
Mass and charge balanced.
Compounds:
- (7Z)-tetradecenoyl-CoA (MNXM1102104; chebi:232643), C35H56N7O17P3S, charge -4, SMILES CCCCCC/C=C\CCCCCC(=O)SCCNC(=O)CCNC(=O)[C@H](O)C(C)(C)COP(=O)([O-])OP(=O)([O-])OC[C@H]1O[C@@H](N2C=NC3=C2N=CN=C3N)[C@H](O)[C@@H]1OP(=O)([O-])[O-]
- FAD (MNXM1364149; chebi:57692), C27H33N9O15P2, charge 0, SMILES CC1=CC2=C(C=C1C)N(C[C@H](O)[C@H](O)[C@H](O)COP(=O)(O)OP(=O)(O)OC[C@H]1O[C@@H](N3C=NC4=C3N=CN=C4N)[C@H](O)[C@@H]1O)C1=NC(=O)NC(=O)C1=N2
- FADH2 (MNXM1105762; chebi:58307), C27H33N9O15P2, charge -2, SMILES CC1=CC2=C(C=C1C)N(C[C@H](O)[C@H](O)[C@H](O)COP(=O)([O-])OP(=O)([O-])OC[C@H]1O[C@@H](N3C=NC4=C3N=CN=C4N)[C@H](O)[C@@H]1O)C1=C(N2)C(=O)NC(=O)N1
- (2E,7Z)-tetradecadienoyl-CoA (MNXM163954; chebi:232680), C35H54N7O17P3S, charge -4, SMILES CCCCCC/C=C\CCC/C=C/C(=O)SCCNC(=O)CCNC(=O)[C@H](O)C(C)(C)COP(=O)([O-])OP(=O)([O-])OC[C@H]1O[C@@H](N2C=NC3=C2N=CN=C3N)[C@H](O)[C@@H]1OP(=O)([O-])[O-]
- H(+) (MNXM1; mnx:PROTON), H, charge 1, SMILES [H+]

The same reaction in each source database:
- VMH RE2914M: Flavin adenine dinucleotide oxidized + cis-myrist-7-enoyl-CoA => Flavin adenine dinucleotide reduced + trans,cis-myristo-2,7-dienoyl-CoA
- VMH RE2914X: Flavin adenine dinucleotide oxidized + cis-myrist-7-enoyl-CoA => Flavin adenine dinucleotide reduced + trans,cis-myristo-2,7-dienoyl-CoA
